Target: NMNAT1
Organism: Homo sapiens
Identifier: Q9HAN9
Protein name: Nicotinamide/nicotinic acid mononucleotide adenylyltransferase 1

Regulation collected from pathway and interaction resources:
1. PRKCA (Protein kinase C alpha type) acts on NMNAT1 [PhosphoSite, iPTMnet; PMID 17360427]
2. ESR2 (Estrogen receptor beta) regulates transcription of NMNAT1 [PAZAR; PMID 21235772]
3. Phosphorylation at Ser136 by PRKCA [PhosphoSite]
4. Binding partners, no direction known: BANP [HINT, HuRI, IntAct; PMID 26871637, 32296183]; KPNA2 [HuRI, IntAct; PMID 25416956, 31515488, 32296183]; KPNA5 [HuRI, SPIKE; PMID 16713569]; KPNA6 [HuRI, SPIKE; PMID 16713569]; NMNAT1 [HINT, HPRD, HuRI, IntAct; PMID 11788603, 11959140, 25502805, 38759627, 21516116, 25416956, 31515488, 32296183]; TDO2 [HuRI, IntAct; PMID 24722188, 32296183]

Intercellular roles and location: intracellular